DPX (cpd23207) in ModelSEED biochemistry

formula C55H88O8P, charge -1, mass 908.0; SMILES CC(C)=CCC/C(C)=C/CC/C(C)=C\CC/C(C)=C\CC/C(C)=C\CC/C(C)=C\CC/C(C)=C\CC/C(C)=C\CC/C(C)=C\CC/C(C)=C\COP(=O)([O-])O[C@@H]1O[C@H](CO)[C@@H](O)C1=O; InChIKey UXICLCQXEMXOGQ-JOAXIEPRSA-M

Synonyms: 1-O-({[(2Z,6Z,10Z,14Z,18Z,22Z,26Z,30Z,34E)-3,7,11,15,19,23,27,31,35,39-decamethyltetraconta-2,6,10,14,18,22,26,30,34,38-decaen-1-yl]oxy}phosphinato)-beta-D-erythro-pentofuranos-2-ulose; decaprenyl-phosphoryl-2-keto-beta-D-erythro-pentofuranose; decaprenylphosphoryl-D-2'-keto-erythro-pentofuranose; trans,octa-cis-decaprenylphospho-beta-D-erythro-pentofuranosid-2-ulose; trans,octacis-Decaprenylphospho-beta-D-erythro-pentofuranosid-2-ulose; trans,octacis-decaprenylphospho-beta-D-erythro-pentofuranosid-2-ulose; trans,octacis-decaprenylphosphoryl-D-2'-keto-erythro-pentofuranose

KEGG C20369; MetaCyc CPD-12041; ChEBI 65067

Formed in:
- DPR + NAD-P-OR-NOP <=> H+ + DPX + NADH-P-OR-NOP (rxn21381)
- NADP + DPR <=> NADPH + H+ + DPX (rxn37037)
- NAD + DPR <=> NADH + H+ + DPX (rxn37038)
- FAD + DPR <=> FADH2 + DPX (rxn40012, EC 1.1.98.3)
Consumed in:
- H+ + DPX + NADH-P-OR-NOP <=> decaprenylphosphoryl-beta-D-arabinofuranose + NAD-P-OR-NOP (rxn21384)
- NADPH + H+ + DPX <=> NADP + decaprenylphosphoryl-beta-D-arabinofuranose (rxn37039)
- NADH + H+ + DPX <=> NAD + decaprenylphosphoryl-beta-D-arabinofuranose (rxn37040, EC 1.1.1.333)